Necroptosis and Alzheimer’s Disease: Pathogenic Mechanisms and Therapeutic Opportunities
Necroptosis and Alzheimer’s Disease: Pathogenic Mechanisms and Therapeutic Opportunities. Ruxin Zhang, et al. J Alzheimers Dis. 2023;94(Suppl 1):S367-S386. PMC10473100, F3

The interaction of necroptosis and Aβ formation and Tau. Binding of the death receptor TNF and the ligand TNFR1 stimulates the formation of necrosomes, which consist of RIPK1 and RIPK3 and allow autophosphorylation. Then, p-RIPK3 recruits and phosphorylates MLKL, promoting its translocation to the plasma membrane, leading to necroptosis. In this pathway, the RIPK1/RIPK3 complex forms amyloid fibril structures and increases cell surface levels of full-length AβPP and sAβPPβ, promoting Aβ plaque aggregation. Furthermore, Aβ plaques act as a reservoir for Aβo, and when Aβo is released, it stimulates microglia to secrete inflammatory factors, including TNF-α, and to undergo necroptosis. On the other hand, hyperphosphorylated Tau promotes necroptosis by activating the RIPK1/RIPK3/MLKL axis and simultaneously activates the NF-κB pathway, leading to M1microglial activation and neuroinflammation.

Automatic matches of the figure's words to Homo sapiens gene names (unchecked): TNF, RIPK3, MLKL, ABO
